Ortholog: SH2B adapter protein 2
KEGG ortholog K07193
Symbol: SH2B, APS

Pathways
Neurotrophin signaling pathway (map04722)
Insulin signaling pathway (map04910)

Genes in model organisms
Homo sapiens (human): SH2B2
Mus musculus (house mouse): Sh2b2
Rattus norvegicus (rat): Sh2b2
Danio rerio (zebrafish): sh2b2

Cross-references
GO: 0005070 0005068

References
Qian X et al. Identification and characterization of novel substrates of Trk receptors in developing neurons. Neuron 21:1017-29 (1998) PMID:9856458
Yokouchi M et al. APS, an adaptor protein containing PH and SH2 domains, is associated with the PDGF receptor and c-Cbl and inhibits PDGF-induced mitogenesis. Oncogene 18:759-67 (1999) PMID:9989826
